iAM_Pb448: Biosynthesis of steroids: Terpenoid backbone synthesis
Organism: Plasmodium berghei
1 reaction and 1 gene.
The model file names no subsystems; reactions are grouped by the subsystem or pathway that their identifiers have in BiGG, VMH, KEGG or MetaCyc, so a group may be only a fragment of its pathway.

1. 2-C-methyl-D-erythritol 4-phosphate cytidylyltransferase (CMS_h), EC 2.7.7.60
   2-C-methyl-D-erythritol 4-phosphate + CTP + H+ → 4-(cytidine 5'-diphospho)-2-C-methyl-D-erythritol + Diphosphate  (chloroplast)
   Genes: PBANKA_020640